MNXR105601: Amino Acid-Polyamine-Organocation (APC)

Reaction: L-threonine [side 1] + L-valine [side 2] = L-threonine [side 2] + L-valine [side 1]
Mass and charge balanced. Transport between compartments.
EC numbers: 2.A.3.8.1

The same reaction in each source database:
- BiGG r1657 (Amino Acid-Polyamine-Organocation (APC)): L-Valine [cytosol] + L-Threonine [extracellular] = L-Threonine [cytosol] + L-Valine [extracellular]
- VMH r1657: L-threonine [cytosol] + L-valine [extracellular] => L-threonine [extracellular] + L-valine [cytosol]
